Automatic matches of the figure's words to Homo sapiens gene names (unchecked): ITGB1, ERBB2, CREB1
Automatic matches of the figure's words to Mus musculus gene names (unchecked): Itgb1, Erbb2, Creb1

Caption: Schematic diagram of the PIP signaling pathway in ER-negative breast cancer. Red arrow denotes stimulatory effect. ER, estrogen receptor; Fn, fibronectin; Fn-f, Fibronectin fragment; ITG-β1, integrin-β1.
Paper: Prolactin-induced protein mediates cell invasion and regulates integrin signaling in estrogen receptor-negative breast cancer. Ali Naderi, et al. Breast Cancer Res. 2012;14(4):R111-R111. PMC3680918, F6
Pathway figure: Schematic diagram of the PIP signaling pathway in ER-negative breast cancer
